Plg: innate immunity interactions
Curated in InnateDB. Organism: Mus musculus.

- ITGAD physically interacts with Plg (physical interaction). surface plasmon resonance, PMID 16239428